MNXR202686: reaction in the MetaNetX namespace

Reaction: 1-hexadecanoylglycerol + (9Z)-octadecenoyl-CoA = CoA + 1-(9Z-octadecenoyl)-3-hexadecanoylglycerol
Mass and charge balanced.
Compounds:
- 1-hexadecanoylglycerol (MNXM1107664; chebi:69081), C19H38O4, charge 0, SMILES CCCCCCCCCCCCCCCC(=O)OCC(O)CO
- (9Z)-octadecenoyl-CoA (MNXM1364155; chebi:57387), C39H64N7O17P3S, charge -4, SMILES CCCCCCCC/C=C\CCCCCCCC(=O)SCCNC(=O)CCNC(=O)[C@H](O)C(C)(C)COP(=O)([O-])OP(=O)([O-])OC[C@H]1O[C@@H](N2C=NC3=C2N=CN=C3N)[C@H](O)[C@@H]1OP(=O)([O-])[O-]
- CoA (MNXM727276; chebi:57287), C21H32N7O16P3S, charge -4, SMILES CC(C)(COP(=O)([O-])OP(=O)([O-])OC[C@H]1O[C@@H](N2C=NC3=C2N=CN=C3N)[C@H](O)[C@@H]1OP(=O)([O-])[O-])[C@@H](O)C(=O)NCCC(=O)NCCS
- 1-(9Z-octadecenoyl)-3-hexadecanoylglycerol (MNXM727497; chebi:75869), C37H70O5, charge 0, SMILES CCCCCCCC/C=C\CCCCCCCC(=O)OCC(O)COC(=O)CCCCCCCCCCCCCCC

The same reaction in each source database:
- Rhea 77563: 1-hexadecanoylglycerol + (9Z)-octadecenoyl-CoA = 1-(9Z-octadecenoyl)-3-hexadecanoylglycerol + CoA
